MNXR204362: reaction in the MetaNetX namespace

Reaction: (S)-carnitine + 3-hydroxyoctadecadienoylcoa = CoA + 3-Hydroxyoctadecadienoylcarnitine
Not balanced or not checked.
Compounds:
- (S)-carnitine (MNXM1105736; chebi:11060), C7H15NO3, charge 0, SMILES C[N+](C)(C)C[C@@H](O)CC(=O)[O-]
- 3-hydroxyoctadecadienoylcoa (MNXM1560271; vmhM:3ocddcoa), C39H62N7O18P3S, charge -8, SMILES CCCCCCCCCCCCCCCC(O)CC(=O)SCCN=C([O-])CCN=C([O-])[C@@H]([O-])C(C)(C)COP(=O)([O-])OP(=O)([O-])OC[C@@H]1O[C@H](N2C=NC3=C(N)N=CN=C32)[C@@H]([O-])[C@H]1OP(=O)([O-])[O-]
- CoA (MNXM727276; chebi:57287), C21H32N7O16P3S, charge -4, SMILES CC(C)(COP(=O)([O-])OP(=O)([O-])OC[C@H]1O[C@@H](N2C=NC3=C2N=CN=C3N)[C@H](O)[C@@H]1OP(=O)([O-])[O-])[C@@H](O)C(=O)NCCC(=O)NCCS
- 3-Hydroxyoctadecadienoylcarnitine (MNXM744439; biggM:3octdec2crn), C25H45NO5, charge 0, SMILES CCCCCC=CCC=CCCCCCC(O)CC(=O)OC(CC(=O)[O-])C[N+](C)(C)C

The same reaction in each source database:
- VMH C182OHc: L-Carnitine + 3-hydroxyoctadecadienoylcoa => Coenzyme A + 3-hydroxyoctadecadienoylcarnitine
